GCM2
Type: protein
Organism: Homo sapiens
Identifier: O75603
Protein name: Chorion-specific transcription factor GCMb

Targets:
- GCM2 increases the expression of CASR by transcriptional regulation (indirect). PMID 18712808
- GCM2 increases the expression of PTH by transcriptional regulation (indirect). PMID 20558332